Automatic matches of the figure's words to Homo sapiens gene names (unchecked): IL25, TSLP, IL33

Caption: In the allergic sensitization phase, environmental or mechanical triggers (or both) may induce skin keratinocytes to produce thymic stromal lymphopoietin (TSLP), which recruits and activates dendritic cells (DCs) or basophils. Injured epithelial cells may also release interleukin-33 (IL-33) to activate ST2-expressing skin DCs. TSLP-activated DCs migrate to draining lymph nodes to induce naïve CD4 +T cells to differentiate into CD4 +TH2 cells and maintain CD4 +TH2 effector/memory pools. In the allergy propagation phase, these CD4 +TH2 cells migrate to the intestine and interact with resident type-2 innate lymphoid cells (ILC2s) to produce large amounts of IL-13 in response to intestinal IL-25 stimulation. In the amplification-of-mastocytosis phase, IL-4 signals provided by CD4 +TH2 cells induce emigrated mast cell progenitors (MCPs) to become multi-functional IL-9-producing mucosal mast cells (MMC9s), which then expand greatly after ingested antigens cross-link with MMC9 surface IgE/FcεR complex. The inflammatory cytokine IL-33 enhances IL-9 production by MMC9s, resulting in MMC9 maturation and the amplification of intestinal mastocytosis in an autocrine loop. Thus, MMC9 induction may serve as a key cellular checkpoint to amplify and propagate allergic inflammation, resulting in the development of IgE-mediated food allergy. MMC, mucosal mast cell; STAT6, signal transducer and activator of transcription 6; TH2, T helper type 2 cell.
Paper: Developing food allergy: a potential immunologic pathway linking skin barrier to gut. Yui-Hsi Wang. F1000Res. 2016;5:F1000 Faculty Rev-2660. PMC5105878, F1
Pathway figure: Schematic overview of the stepwise mechanisms involved in the development of immunoglobulin E (IgE)-mediated food allergy
